caffeine:oxygen oxidoreductase (N1-demethylating)
KEGG reaction R07955

Equation
Caffeine + NADH + H+ + Oxygen <=> Theobromine + NAD+ + Formaldehyde + H2O

Compounds
  H2O (C00001, H2O)
  NAD+ (C00003, C21H28N7O14P2)
  NADH (C00004, C21H29N7O14P2)
  Oxygen (C00007, O2)
  Formaldehyde (C00067, CH2O)
  H+ (C00080, H)
  Theobromine (C07480, C7H8N4O2)
  Caffeine (C07481, C8H10N4O2)

Substrate-product pairs
  NAD+ / NADH (RC00001)
  Theobromine / Caffeine (RC00334)
  Formaldehyde / Caffeine (RC01797)

Pathways
  Caffeine metabolism (map00232)
  Metabolic pathways (map01100)
  Biosynthesis of secondary metabolites (map01110)
  Microbial metabolism in diverse environments (map01120)

Modules
  Caffeine degradation, caffeine => xanthine (M00915)

Enzymes
  methylxanthine N1-demethylase (EC 1.14.13.178)

Orthologs
  methylxanthine N1-demethylase (ndmA, K21722)

Cross-references
  RHEA: 36270
